SmtB regulon
Desulfovibrio vulgaris Hildenborough, RegPrecise 3

Biological process: Heavy metal resistance
Regulator family: ArsR
Regulator locus tag: DVU2788
Regulog: SmtB - Desulfovibrionales
Regulator type: Transcription factor
Regulation mode: repressor
Size: 1 genes in 1 operons
Method: comparative genomics reconstruction; positions are relative to the first gene's start codon

Regulated operons:
Operon DVU3386
  Site: CGCATGAACAGATGTTCATATG at -19 (score 6.2)
  DVU3386: permease, putative
